Uptake of other small ions

Organism: Bacillus subtilis 168
Source: SubtiWiki functional category

Genes and their functions:
- nasA (BSU_03330): nitrate uptake
   product: nitrate transporter
   localization: cell membrane (according to UniProt)
- ndhF (BSU_01830): uptake of bicarbonate
   product: subunit of a Na+:bicarbonate transporter
   reaction: uptake of bicarbonate (with MpsB) [PMID 34287032]
   cofactors: FMN or FAD [PMID 21635694]
   localization: cell membrane (according to UniProt)
- nrgA (BSU_36510): ammonium uptake
   product: ammonium transporter
   localization: cell membrane (according to UniProt),  membrane
- pit (BSU_12840): phosphate uptake
   product: low-affinity inorganic phosphate transporter, proton symporter
   localization: membrane associated [PMID 18763711]
- ybcC (BSU_01845): uptake of bicarbonate
   product: subunit of a Na+:bicarbonate transporter
   reaction: uptake of bicarbonate (with MpsA) [PMID 34287032]
- yqeW (BSU_25420): phosphate uptake
   product: putative phosphate transporter
   localization: cell membrane (according to UniProt)
- ywcJ (BSU_38060): unknown
   localization: cell membrane (according to UniProt)

Parent categories: Cellular processes > Transporters > Transporters/ other
